EC 3.4.22.B79: nsP2 protease (BRENDA) (part 1 of 2)
Reaction: the enzymes processes the alphavirus nonstructural polyprotein (nsP1234). The enzyme from Venezuelan equine encephalitis virus shwos a preferens for Gly or Als in position P1', Ala or Cys in P1, and Gly in P2
Class: Hydrolases > Acting on peptide bonds (peptidases) > Cysteine endopeptidases
Synonyms: non-structural polyprotein 2, nonstructural polyprotein, nonstructural protein, nonstructural protein 2, ns polyprotein, nsP2, nsP2 protease, nsp2 protein, nsp2pro, p39 nsp2 protease

Protein:
- Sindbis virus, Semliki forest virus, infectious bronchitis virus, porcine reproductive and respiratory syndrome virus, Venezuelan equine encephalitis virus, Chikungunya virus, Chikungunya virus ECSA E1:226V [Strauss 1992, Garmashova 2006, Golubtsov 2006, Atasheva 2007, Gorchakov 2008, Mayuri 2008, Zhang 2009, Yang 2009, Sun 2012, Akhrymuk 2012, Kim 2013, Saisawang 2017, Saisawang 2015]
- XJ-160 virus; Sindbis virus [Zhu 2009]
- A0A0E3MZW7 (nonstructural polyprotein); Chikungunya virus [Ramphan 2018]
- C8YZ72 (truncated non-structural polyprotein); Chikungunya virus, Chikungunya virus 899 [El-labbad 2015]
- P03317; Sindbis virus [Shin 2012]
- P08411; Semliki forest virus [Akhrymuk 2012]
- P27282; Venezuelan equine encephalitis virus, Venezuelan equine encephalitis virus Trinidad donkey [Russo 2006, Zhang 2009, Russo 2010, Hu 2016]
- P27282 (polyprotein); Venezuelan equine encephalitis virus, Venezuelan equine encephalitis virus Trinidad donkey [Compton 2017]
- Q1W368 (nonstructural polyprotein); Chikungunya virus, Chikungunya virus ECSA [Rausalu 2016]
- Q8JUX6; Chikungunya virus, Chikungunya virus S27, Chikungunya virus S27-African prototype [Nguyen 2015, Singh 2012, Akhrymuk 2012, Ramakrishnan 2017, Narwal 2018]
- rep (P0C6X9) (replicase polyprotein); Murine coronavirus, Murine coronavirus A59 [Hurst-Hess 2015]

Natural substrates and products:
- enzyme is critically involved in development of cytopathic effect. Cytotoxic effect of enzyme is due to its ability to cause transcriptional shutoff; Sindbis virus [Garmashova 2006]
- XJ-160 virus-specific protein + H2O -> ?; Sindbis virus [Zhu 2009]

Substrates and products:
- after negative-strand synthesis, the ns protein appears to irreversibly change conformation and forms mature replication complexes, in spite of the lack of ns polyprotein cleavage. Complete processing of the ns polyprotein is not an absolute prerequisite for Sindbis virus replication. Inability of the viruses with unprocessed polyprotein to productively replicate in the interferon-competent cells and in the cells of mosquito origin is an additional, important factor in ns polyprotein cleavage development. It leads to the release of nsP2 protein, which plays a critical role in inhibiting the cellular antiviral response; Sindbis virus [Gorchakov 2008]
- chikungunya nsP2 protease possesses different substrate specificity to the canonical alphavirus nsP2 polyprotein cleavage specificity; Chikungunya virus, Chikungunya virus ECSA E1:226V [Saisawang 2015]
- protease readily cleaves GFP-10:5-Trx substrates containing short P10-P5' sequences originating from the 1/2 and 3/4 cleavage sites of the polyprotein, but not from the 2/3 site. Enzyme prefers the 3/4 substrate for cleavage in trans; Chikungunya virus, Chikungunya virus ECSA [Rausalu 2016]
- recombinant Sindbis viruses encoding nsP2/GFP chimeric protein are capable of growth in tissue culture and interfering with cellular functions. GFP insertion after the eighth amino acid of nsP2 in the SIN/nsP2GFP/8 virus blocks the processing of one of the cleavage sites. In the SIN/nsP2GFP/472 virus, the GFP insertion causes the formation process for nsP2/GFP to pass through an additional step of processing, in which the intermediate product of a higher molecular weight is initially formed and then processed to a final form of nsP2/GFP; Sindbis virus [Mayuri 2008]
- the catalytic dyad is composed of Cys-481 and His-558; Sindbis virus [Strauss 1992]
- 2-(N-methylamino)benzoyl-AGAGIIETk(Dnp) + H2O -> 2-(N-methylamino)benzoyl-AGA + GIIETk(Dnp); Chikungunya virus, Chikungunya virus ECSA E1:226V [Saisawang 2015]
- 2-(N-methylamino)benzoyl-AGAGIIETk(Dnp) + H2O -> 2-(N-methylamino)benzoyl-AGA + GIIETk(Dnp) (corresponds to cleavage site P1/2 of the polyprotein); Chikungunya virus [Saisawang 2017]
- 2-(N-methylamino)benzoyl-AGCGIIETk(Dnp) + H2O -> 2-(N-methylamino)benzoyl-AGC + GIIETk(Dnp); Chikungunya virus, Chikungunya virus ECSA E1:226V [Saisawang 2015]
- 2-(N-methylamino)benzoyl-AGCGIIETk(Dnp) + H2O -> 2-(N-methylamino)benzoyl-AGC + GIIETk(Dnp) (corresponds to cleavage site P2/3 of the polyprotein); Chikungunya virus [Saisawang 2017]
- 2-(N-methylamino)benzoyl-AGGGIIETk(Dnp) + H2O -> 2-(N-methylamino)benzoyl-AGG + GIIETk(Dnp); Chikungunya virus, Chikungunya virus ECSA E1:226V [Saisawang 2015]
- 2-(N-methylamino)benzoyl-AGGGIIETk(Dnp) + H2O -> 2-(N-methylamino)benzoyl-AGG + GIIETk(Dnp) (corresponds to cleavage site P3/4 of the polyprotein); Chikungunya virus [Saisawang 2017]
- 4-(4-dimethylaminophenyl-azo)benzoyl-DRAGGYIFSE-Edans + H2O -> 4-(4-dimethylaminophenyl-azo)benzoyl-DRAGG + YIFSE-Edans; Chikungunya virus, Chikungunya virus S27-African prototype [Narwal 2018]
- 4-[[4-(dimethylamino)phenyl]-azo]benzoyl-DELRLDRAGGYIFSS-Edans + H2O -> 4-[[4-(dimethylamino)phenyl]-azo]benzoyl-DELRLDRAGG + YIFSS-Edans; Chikungunya virus, Chikungunya virus ECSA [Rausalu 2016]
- 4-[[4-(dimethylamino)phenyl]-azo]benzoyl-LDRAGGYI-Edans + H2O -> 4-[[4-(dimethylamino)phenyl]-azo]benzoyl-LDRAGG + YI-Edans (peptide representing the 1/2 site of the polyprotein. Substrate is processed by nsP2, but the reaction velocity cannot be saturated); Chikungunya virus, Chikungunya virus ECSA [Rausalu 2016]
- MBPNusG-His6 p3/p4 + H2O -> ?; Semliki forest virus [Zhang 2009]
- P123 polyprotein + H2O -> ?; Sindbis virus [Mayuri 2008]
- P23 polyprotein + H2O -> ?; Sindbis virus [Mayuri 2008]
- Semliki forest virus p1/p2 + H2O -> ?; Semliki forest virus, Venezuelan equine encephalitis virus [Zhang 2009]
- Semliki forest virus p3/p4 + H2O -> ?; Semliki forest virus [Zhang 2009]
- Sindbis virus core protein + H2O -> Hydrolyzed Sindbis core protein; Sindbis virus [Strauss 1992, Atasheva 2007]
- thioredoxin fusion protein + H2O -> ? (fusion protein is cleaved with greater efficiency by nsp2pro than the original MBP-NusG-His6 substrate with the shorter linker); Semliki forest virus [Zhang 2009]
- Trx34 + H2O -> ?; Semliki forest virus [Golubtsov 2006]
- Venezuelan equine encephalitis virus p1/p2 + H2O -> ?; Venezuelan equine encephalitis virus [Zhang 2009]
- Venezuelan equine encephalitis virus p3/p4 + H2O -> ?; Venezuelan equine encephalitis virus [Zhang 2009]

Metals and ions:
- Co2+ (up to 2fold stimulation); Chikungunya virus [Saisawang 2015]
- Mg2+ (stimulation with substrates 2-(N-methylamino)benzoyl-AGCGIIETk(Dnp) and 2-(N-methylamino)benzoyl-AGGGIIETk(Dnp), inhibition with substrate 2-(N-methylamino)benzoyl-AGAGIIETk(Dnp)); Chikungunya virus [Saisawang 2015]

Activators (+):
- NaCl has relatively little effect on enzymatic activity up to 200 mM; Semliki forest virus, Venezuelan equine encephalitis virus [Zhang 2009]

Inhibitors (-):
- E64c, the carboxylic acid form of the E64d ester, does not inhibit the nsP2 protease; Venezuelan equine encephalitis virus [Hu 2016]
- dithiothreitol and tris (2-carboxyethyl) phosphine hydrochloride have no discernable effect on the activity up to 5 mM. The enzyme is able to tolerate up to 10 mM of beta-mercaptoethanol; Semliki forest virus [Zhang 2009]
- not inhibitory: leupeptin, E-64. Poor inhibitors: chymostatin, PMSF; not inhibitory to full-length enzyme: NaCl up to 2 M, but 30-40% inhibition at 1 M with truncated protease; Chikungunya virus [Saisawang 2015]
- nsp2pro can tolerate EDTA up to 10 mM with very little effect. Dithiothreitol and tris (2-carboxyethyl) phosphine hydrochloride have no discernable effect on the activity up to 5 mM. The enzyme is able to tolerate up to 10 mM of beta-mercaptoethanol; Venezuelan equine encephalitis virus [Zhang 2009]
- (5E)-6-(4-methoxyphenyl)-4-oxo-N-(2-phenylethyl)hex-5-enamide (topographical peptidomimetic, binds covalently leading to permanent enzyme inactivation via Michael adduct formation between the alpha/beta-unsaturated ketone functionality and the active site. 100% inhibition at 0.059 mg/ml, EC50 for cell-based assay 0.0089 mg/ml); Chikungunya virus [El-labbad 2015]
- (5E)-N-benzyl-4-oxo-6-phenylhex-5-enamide (topographical peptidomimetic, binds covalently leading to permanent enzyme inactivation via Michael adduct formation between the alpha/beta-unsaturated ketone functionality and the active site. 100% inhibition at 0.068 mg/ml, EC50 for cell-based assay 0.0088 mg/ml); Chikungunya virus [El-labbad 2015]
- Cu2+ (strong inhibition with substrate 2-(N-methylamino)benzoyl-AGCGIIETk(Dnp)); Chikungunya virus [Saisawang 2015]
- E64d (inhibitor binds beneath a beta-hairpin at the interface of the SAM MTase and protease domains); Venezuelan equine encephalitis virus [Hu 2016]
- EDTA (inhibition of nsp2pro at or above 2 mM EDTA); Semliki forest virus [Zhang 2009]
- glycerol (activity is reduced by approximately 20fold in the presence of 5% glycerol); Semliki forest virus, Venezuelan equine encephalitis virus [Zhang 2009]
- Mg2+ (stimulation with substrates 2-(N-methylamino)benzoyl-AGCGIIETk(Dnp) and 2-(N-methylamino)benzoyl-AGGGIIETk(Dnp), inhibition with substrate 2-(N-methylamino)benzoyl-AGAGIIETk(Dnp)); Chikungunya virus [Saisawang 2015]
- PMSF (PMSF does not affect activity when using 2-(N-methylamino)benzoyl-AGAGIIETk(Dnp) as a substrate. With 2-(N-methylamino)benzoyl-AGAGIIETk(Dnp), PMSF shows no effect on truncated protease and 30% inhibition of full-length NSP2); Chikungunya virus [Saisawang 2015]
- Zn2+ (strong inhibition with all substrates tested); Chikungunya virus [Saisawang 2015]

KM:
- 0.00016 mM for 2-(N-methylamino)benzoyl-AGGGIIETk(Dnp) (presence of glutathione disulfide, pH 7.5, 37°C); Chikungunya virus [Saisawang 2017]
- 0.00023 mM for 2-(N-methylamino)benzoyl-AGAGIIETk(Dnp) (presence of glutathione disulfide, pH 7.5, 37°C); Chikungunya virus [Saisawang 2017]
- 0.00033 mM for 2-(N-methylamino)benzoyl-AGAGIIETk(Dnp) (mutant C478A, pH 7.5, 37°C); Chikungunya virus [Saisawang 2015]
- 0.00041 mM for 2-(N-methylamino)benzoyl-AGAGIIETk(Dnp) (mutant W549F, pH 7.5, 37°C); Chikungunya virus [Saisawang 2015]
- 0.00041 mM for 2-(N-methylamino)benzoyl-AGCGIIETk(Dnp) (mutant W549F, pH 7.5, 37°C); Chikungunya virus [Saisawang 2015]
- 0.00043 mM for 2-(N-methylamino)benzoyl-AGAGIIETk(Dnp) (pH 7.5, 37°C); Chikungunya virus [Saisawang 2017]
- 0.00043 mM for 2-(N-methylamino)benzoyl-AGCGIIETk(Dnp) (presence of glutathione disulfide, pH 7.5, 37°C); Chikungunya virus [Saisawang 2017]
- 0.00057 mM for 2-(N-methylamino)benzoyl-AGGGIIETk(Dnp) (pH 7.5, 37°C); Chikungunya virus [Saisawang 2017]
- 0.00058 mM for 2-(N-methylamino)benzoyl-AGGGIIETk(Dnp) (mutant S482A, pH 7.5, 37°C); Chikungunya virus [Saisawang 2015]
- 0.0007 mM for 2-(N-methylamino)benzoyl-AGCGIIETk(Dnp) (wild-type enzyme, pH 7.5, 37°C); Chikungunya virus [Saisawang 2015]
- 0.00072 mM for 2-(N-methylamino)benzoyl-AGGGIIETk(Dnp) (mutant C478A, pH 7.5, 37°C); Chikungunya virus [Saisawang 2015]
- 0.00076 mM for 2-(N-methylamino)benzoyl-AGGGIIETk(Dnp) (mutant W549F, pH 7.5, 37°C); Chikungunya virus [Saisawang 2015]
- 0.00077 mM for 2-(N-methylamino)benzoyl-AGCGIIETk(Dnp) (mutant W549A, pH 7.5, 37°C); Chikungunya virus [Saisawang 2015]
- 0.00086 mM for 2-(N-methylamino)benzoyl-AGGGIIETk(Dnp) (wild-type enzyme, pH 7.5, 37°C); Chikungunya virus [Saisawang 2015]
- 0.00104 mM for 2-(N-methylamino)benzoyl-AGAGIIETk(Dnp) (mutant S482A, pH 7.5, 37°C); Chikungunya virus [Saisawang 2015]
- 0.00109 mM for 2-(N-methylamino)benzoyl-AGCGIIETk(Dnp) (mutant S482A, pH 7.5, 37°C); Chikungunya virus [Saisawang 2015]
- 0.00142 mM for 2-(N-methylamino)benzoyl-AGCGIIETk(Dnp) (pH 7.5, 37°C); Chikungunya virus [Saisawang 2017]
- 0.00184 mM for 2-(N-methylamino)benzoyl-AGCGIIETk(Dnp) (mutant C478A, pH 7.5, 37°C); Chikungunya virus [Saisawang 2015]
- 0.0025 mM for 4-[[4-(dimethylamino)phenyl]-azo]benzoyl-DELRLDRAGGYIFSS-Edans (30°C, pH not specified in the publication); Chikungunya virus [Rausalu 2016]
- 0.00269 mM for 2-(N-methylamino)benzoyl-AGGGIIETk(Dnp) (mutant W549A, pH 7.5, 37°C); Chikungunya virus [Saisawang 2015]
- 0.00301 mM for 2-(N-methylamino)benzoyl-AGAGIIETk(Dnp) (mutant W549A, pH 7.5, 37°C); Chikungunya virus [Saisawang 2015]
- 0.0045 mM for 2-(N-methylamino)benzoyl-AGCGIIETk(Dnp) (truncated enzyme, pH 7.5, 37°C); Chikungunya virus [Saisawang 2015]
- 0.0066 mM for 2-(N-methylamino)benzoyl-AGAGIIETk(Dnp) (wild-type enzyme, pH 7.5, 37°C); Chikungunya virus [Saisawang 2015]
- 0.0074 mM for 2-(N-methylamino)benzoyl-AGGGIIETk(Dnp) (truncated enzyme, pH 7.5, 37°C); Chikungunya virus [Saisawang 2015]
- 0.009 mM for 2-(N-methylamino)benzoyl-AGGGIIETk(Dnp) (full-length enzyme, pH 7.5, 37°C); Chikungunya virus [Saisawang 2015]
- 0.0093 mM for 2-(N-methylamino)benzoyl-AGAGIIETk(Dnp) (full-length enzyme, pH 7.5, 37°C); Chikungunya virus [Saisawang 2015]
- 0.0099 mM for 2-(N-methylamino)benzoyl-AGCGIIETk(Dnp) (full-length enzyme, pH 7.5, 37°C); Chikungunya virus [Saisawang 2015]
- 0.01 mM for 4-(4-dimethylaminophenyl-azo)benzoyl-DRAGGYIFSE-Edans (wild-type, pH not specified in the publication, temperature not specified in the publication); Chikungunya virus [Narwal 2018]
- 0.029 mM for 4-(4-dimethylaminophenyl-azo)benzoyl-DRAGGYIFSE-Edans (mutant N547A, pH not specified in the publication, temperature not specified in the publication); Chikungunya virus [Narwal 2018]
- 0.0364 mM for 2-(N-methylamino)benzoyl-AGAGIIETk(Dnp) (truncated enzyme, pH 7.5, 37°C); Chikungunya virus [Saisawang 2015]
- 0.25 mM for Trx34 (wild-type, at 28°C); Semliki forest virus [Golubtsov 2006]
- 0.58 mM for Semliki forest virus p1/p2; Venezuelan equine encephalitis virus [Zhang 2009]
- 1.2 mM for Semliki forest virus p1/p2; Semliki forest virus [Zhang 2009]
- 1.27 mM for Semliki forest virus p3/p4; Semliki forest virus [Zhang 2009]

kcat:
- 0.00052 s-1 for 2-(N-methylamino)benzoyl-AGAGIIETk(Dnp) (mutant C478A, pH 7.5, 37°C); Chikungunya virus [Saisawang 2015]
- 0.00068 s-1 for 2-(N-methylamino)benzoyl-AGGGIIETk(Dnp) (presence of glutathione disulfide, pH 7.5, 37°C); Chikungunya virus [Saisawang 2017]
- 0.00076 s-1 for 2-(N-methylamino)benzoyl-AGAGIIETk(Dnp) (mutant W549F, pH 7.5, 37°C); Chikungunya virus [Saisawang 2015]
- 0.00084 s-1 for 2-(N-methylamino)benzoyl-AGAGIIETk(Dnp) (presence of glutathione disulfide, pH 7.5, 37°C); Chikungunya virus [Saisawang 2017]
- 0.0011 s-1 for 2-(N-methylamino)benzoyl-AGGGIIETk(Dnp) (truncated enzyme, pH 7.5, 37°C); Chikungunya virus [Saisawang 2015]
- 0.0013 s-1 for 2-(N-methylamino)benzoyl-AGCGIIETk(Dnp) (mutant W549F, pH 7.5, 37°C); Chikungunya virus [Saisawang 2015]
- 0.0013 s-1 for 2-(N-methylamino)benzoyl-AGGGIIETk(Dnp) (mutant W549F, pH 7.5, 37°C); Chikungunya virus [Saisawang 2015]
- 0.0014 s-1 for 2-(N-methylamino)benzoyl-AGGGIIETk(Dnp) (mutant S482A, pH 7.5, 37°C); Chikungunya virus [Saisawang 2015]
- 0.00142 s-1 for 2-(N-methylamino)benzoyl-AGCGIIETk(Dnp) (presence of glutathione disulfide, pH 7.5, 37°C); Chikungunya virus [Saisawang 2017]
- 0.0015 s-1 for 2-(N-methylamino)benzoyl-AGGGIIETk(Dnp) (mutant C478A, pH 7.5, 37°C); Chikungunya virus [Saisawang 2015]
- 0.0016 s-1 for 2-(N-methylamino)benzoyl-AGGGIIETk(Dnp) (wild-type enzyme, pH 7.5, 37°C); Chikungunya virus [Saisawang 2015]
- 0.00164 s-1 for 2-(N-methylamino)benzoyl-AGAGIIETk(Dnp) (mutant S482A, pH 7.5, 37°C); Chikungunya virus [Saisawang 2015]
- 0.0017 s-1 for 2-(N-methylamino)benzoyl-AGGGIIETk(Dnp) (mutant W549A, pH 7.5, 37°C); Chikungunya virus [Saisawang 2015]
- 0.00182 s-1 for 2-(N-methylamino)benzoyl-AGGGIIETk(Dnp) (pH 7.5, 37°C); Chikungunya virus [Saisawang 2017]
- 0.0019 s-1 for 2-(N-methylamino)benzoyl-AGGGIIETk(Dnp) (full-length enzyme, pH 7.5, 37°C); Chikungunya virus [Saisawang 2015]
- 0.0021 s-1 for 2-(N-methylamino)benzoyl-AGCGIIETk(Dnp) (mutant S482A, pH 7.5, 37°C); Chikungunya virus [Saisawang 2015]
- 0.0024 s-1 for 2-(N-methylamino)benzoyl-AGCGIIETk(Dnp) (wild-type enzyme, pH 7.5, 37°C); Chikungunya virus [Saisawang 2015]
- 0.0027 s-1 for 2-(N-methylamino)benzoyl-AGAGIIETk(Dnp) (full-length enzyme, pH 7.5, 37°C); Chikungunya virus [Saisawang 2015]
- 0.00281 s-1 for 2-(N-methylamino)benzoyl-AGAGIIETk(Dnp) (pH 7.5, 37°C); Chikungunya virus [Saisawang 2017]
- 0.0029 s-1 for 2-(N-methylamino)benzoyl-AGCGIIETk(Dnp) (truncated enzyme, pH 7.5, 37°C); Chikungunya virus [Saisawang 2015]
- 0.0031 s-1 for 2-(N-methylamino)benzoyl-AGCGIIETk(Dnp) (mutant C478A, pH 7.5, 37°C); Chikungunya virus [Saisawang 2015]
- 0.0032 s-1 for 2-(N-methylamino)benzoyl-AGAGIIETk(Dnp) (mutant W549A, pH 7.5, 37°C); Chikungunya virus [Saisawang 2015]
- 0.0033 s-1 for 2-(N-methylamino)benzoyl-AGAGIIETk(Dnp) (truncated enzyme, pH 7.5, 37°C); Chikungunya virus [Saisawang 2015]
- 0.0034 s-1 for 2-(N-methylamino)benzoyl-AGCGIIETk(Dnp) (full-length enzyme, pH 7.5, 37°C); Chikungunya virus [Saisawang 2015]
- 0.00445 s-1 for 2-(N-methylamino)benzoyl-AGCGIIETk(Dnp) (pH 7.5, 37°C); Chikungunya virus [Saisawang 2017]
- 0.0046 s-1 for 2-(N-methylamino)benzoyl-AGAGIIETk(Dnp) (wild-type enzyme, pH 7.5, 37°C); Chikungunya virus [Saisawang 2015]
- 0.0075 s-1 for 2-(N-methylamino)benzoyl-AGCGIIETk(Dnp) (mutant W549A, pH 7.5, 37°C); Chikungunya virus [Saisawang 2015]
- 0.016 s-1 for Semliki forest virus p1/p2; Venezuelan equine encephalitis virus [Zhang 2009]
- 0.043 s-1 for Semliki forest virus p1/p2; Semliki forest virus [Zhang 2009]
- 0.352 s-1 for Semliki forest virus p3/p4; Semliki forest virus [Zhang 2009]

kcat/KM:
- 0.067 mM-1 s-1 for 2-(N-methylamino)benzoyl-AGGGIIETk(Dnp) (mutant W549A, pH 7.5, 37°C); Chikungunya virus [Saisawang 2015]
- 0.072 mM-1 s-1 for 2-(N-methylamino)benzoyl-AGAGIIETk(Dnp) (wild-type enzyme, pH 7.5, 37°C); Chikungunya virus [Saisawang 2015]
- 0.091 mM-1 s-1 for 2-(N-methylamino)benzoyl-AGAGIIETk(Dnp) (truncated enzyme, pH 7.5, 37°C); Chikungunya virus [Saisawang 2015]
- 0.104 mM-1 s-1 for 2-(N-methylamino)benzoyl-AGAGIIETk(Dnp) (mutant W549A, pH 7.5, 37°C); Chikungunya virus [Saisawang 2015]
- 0.116 mM-1 s-1 for 2-(N-methylamino)benzoyl-AGCGIIETk(Dnp) (mutant W549A, pH 7.5, 37°C); Chikungunya virus [Saisawang 2015]
- 0.14 mM-1 s-1 for 4-(4-dimethylaminophenyl-azo)benzoyl-DRAGGYIFSE-Edans (mutant N547A, pH not specified in the publication, temperature not specified in the publication); Chikungunya virus [Narwal 2018]
- 0.15 mM-1 s-1 for 2-(N-methylamino)benzoyl-AGGGIIETk(Dnp) (truncated enzyme, pH 7.5, 37°C); Chikungunya virus [Saisawang 2015]
- 0.157 mM-1 s-1 for 2-(N-methylamino)benzoyl-AGAGIIETk(Dnp) (mutant C478A, pH 7.5, 37°C); Chikungunya virus [Saisawang 2015]
- 0.164 mM-1 s-1 for 2-(N-methylamino)benzoyl-AGAGIIETk(Dnp) (mutant S482A, pH 7.5, 37°C); Chikungunya virus [Saisawang 2015]
- 0.177 mM-1 s-1 for 2-(N-methylamino)benzoyl-AGAGIIETk(Dnp) (mutant W549F, pH 7.5, 37°C); Chikungunya virus [Saisawang 2015]
- 0.179 mM-1 s-1 for 2-(N-methylamino)benzoyl-AGGGIIETk(Dnp) (mutant W549F, pH 7.5, 37°C); Chikungunya virus [Saisawang 2015]
- 0.179 mM-1 s-1 for 2-(N-methylamino)benzoyl-AGGGIIETk(Dnp) (wild-type enzyme, pH 7.5, 37°C); Chikungunya virus [Saisawang 2015]
- 0.187 mM-1 s-1 for 2-(N-methylamino)benzoyl-AGCGIIETk(Dnp) (mutant S482A, pH 7.5, 37°C); Chikungunya virus [Saisawang 2015]
- 0.21 mM-1 s-1 for 2-(N-methylamino)benzoyl-AGGGIIETk(Dnp) (full-length enzyme, pH 7.5, 37°C); Chikungunya virus [Saisawang 2015]
- 0.224 mM-1 s-1 for 2-(N-methylamino)benzoyl-AGGGIIETk(Dnp) (mutant C478A, pH 7.5, 37°C); Chikungunya virus [Saisawang 2015]
- 0.242 mM-1 s-1 for 2-(N-methylamino)benzoyl-AGCGIIETk(Dnp) (mutant C478A, pH 7.5, 37°C); Chikungunya virus [Saisawang 2015]
- 0.29 mM-1 s-1 for 2-(N-methylamino)benzoyl-AGAGIIETk(Dnp) (full-length enzyme, pH 7.5, 37°C); Chikungunya virus [Saisawang 2015]
- 0.308 mM-1 s-1 for 2-(N-methylamino)benzoyl-AGGGIIETk(Dnp) (mutant S482A, pH 7.5, 37°C); Chikungunya virus [Saisawang 2015]
- 0.34 mM-1 s-1 for 2-(N-methylamino)benzoyl-AGCGIIETk(Dnp) (mutant W549F, pH 7.5, 37°C); Chikungunya virus [Saisawang 2015]
- 0.35 mM-1 s-1 for 2-(N-methylamino)benzoyl-AGCGIIETk(Dnp) (full-length enzyme, pH 7.5, 37°C); Chikungunya virus [Saisawang 2015]
- 0.361 mM-1 s-1 for 2-(N-methylamino)benzoyl-AGCGIIETk(Dnp) (wild-type enzyme, pH 7.5, 37°C); Chikungunya virus [Saisawang 2015]
- 0.41 mM-1 s-1 for 4-(4-dimethylaminophenyl-azo)benzoyl-DRAGGYIFSE-Edans (wild-type, pH not specified in the publication, temperature not specified in the publication); Chikungunya virus [Narwal 2018]
- 0.65 mM-1 s-1 for 2-(N-methylamino)benzoyl-AGCGIIETk(Dnp) (truncated enzyme, pH 7.5, 37°C); Chikungunya virus [Saisawang 2015]

Function:
- physiological function (a serine that is close to the catalytical dyad is catalytically interchangeable with the dyad cysteine residue. The enzyme retains activity upon alanine replacement of either residue but a replacement of both cysteine and serine residues results in no detectable activity); Chikungunya virus [Saisawang 2015]
- physiological function (complete elimination of nonstructural proteins nsp1 and nsp2 does not abolish viral viability); Murine coronavirus [Hurst-Hess 2015]
- physiological function (nsP2 inhibits cellular transcription by inducing rapid degradation of Rpb1, a catalytic subunit of the RNAPII complex. This degradation of Rpb1 is independent of the nsP2-associated protease activity, but, instead, it proceeds through nsP2-mediated Rpb1 ubiquitination. This function of nsP2 depends on the integrity of the helicase and S-adenosylmethionine (SAM)-dependent methyltransferase-like domains, and point mutations in either of these domains abolish Rpb1 degradation); Sindbis virus, Chikungunya virus, Semliki forest virus [Akhrymuk 2012]
- physiological function (upon transfection of HeLa cells, 21 differentially regulated (six upregulated, 15 downregulated) spots are observed. Ubiquitin-conjugating enzyme UBE2L3 is downregulated. Transfection of full length UBE2L3 into HEK293T/17 cells prior to CHIKV infection reduces levels of infection but does not alter RNA genome levels); Chikungunya virus [Ramphan 2018]
- physiological function nsP2 is either directly or indirectly involved in the RNA encapsidation process; Venezuelan equine encephalitis virus [Kim 2013]

Localisation:
- SIN/nsP2GFP/8-specific fusion protein is present in the cytoplasm in large complexes, and very little is found in the nuclei, nsP2/GFP of SIN/nsP2GFP/472 is distributed both in the cytoplasm and in the nucleus; Sindbis virus [Mayuri 2008]
- cytoplasm (SIN/nsP2GFP/8-specific fusion protein is present in the cytoplasm in large complexes. SIN/nsP2GFP/472 also present); Sindbis virus [Atasheva 2007]
- nucleus (very little amounts of SIN/nsP2GFP/8-specific fusion protein. SIN/nsP2GFP/472 also present); Sindbis virus [Atasheva 2007]

Post-translational modification:
- proteolytic modification (nonstructural proteins nsP1-4 are produced as a single polyprotein, and processing of the polyprotein occurs in a highly regulated manner. The P2/3 cleavage site is located at the base of a narrow cleft and is not readily accessible. The nsP2 protease active site is over 40 A away from the P2/3 cleavage site, supporting a trans cleavage mechanism); Sindbis virus [Shin 2012]
- side-chain modification (in virus-infected cells, nsP2 can be glutathionylated at residues C175, C214, C313, C462, C698, C755. The glutathionylation of nsP2 impacts on the protease activity); Chikungunya virus [Saisawang 2017]

Variants:
- SIN/2V/389 virus, has GFP insertion after aa 389 of nsP3 and a single-point mutation leading to replacement of glycine by valine in the P2 position of the cleavage site between nsP2 and nsP3. Blocks polyprotein processing; Sindbis virus [Atasheva 2007]
- mutants with deletions and/or mutations at the N-terminal border of the nsp2 PLP2-DUB domain. A 23-amino-acid deletion of amino acids 402 to 424 of the ORF1a-encoded protein largely abolishes the inhibitory effect of nsp2 on ubiquitin-like protein ISG15 production and conjugation, but no viable recombinant virus is recovered. A 19-amino-acid deletion of amino acids 402 to 420, in combination with downstream point mutation S465A, partially relieves the ISG15 antagonist function and yields a viable recombinant virus; porcine reproductive and respiratory syndrome virus [Sun 2012]
- ns polyprotein cleavage mutants of Sindbis virus differ from the Sindbis virus/GFP variant in their ability to inhibit cellular translation and transcription. The nsP2/nsP3 cleavage site mutant replicates in BHK-21 cells almost as efficiently as the cleavage competent Sindbis virus/GFP. In the case of the 1V2V ns polyprotein mutant, only one additional substitution in the nsP4 protein sequence is required to strongly increase RNA replication (but not the transcription of the subgenomic RNA) to the wild-type level. Ns polyprotein cleavage mutants induce a strong interferon-alpha/beta response; Sindbis virus [Gorchakov 2008]
- preparation of both full length and a truncated protease domain from the C-terminus of the nsP2 protein. The protease domain alone has different properties compared with the full length nsP2 protease; Chikungunya virus [Saisawang 2015]
- A662T (temperature-sensitive in vivo and in vitro); Semliki forest virus [Golubtsov 2006]
- C478A (inactive); Semliki forest virus [Golubtsov 2006]
- C478A (mutation in active site, loss of activity); Chikungunya virus [Narwal 2018]
- C478A (residue Cys478 in the active site of CHIKV nsP2 is indispensable for polyprotein P1234 processing. Mutation completely abolishes RNA replication trans-replication systems and abolishes the rescue of infectious virus from CHIKV RNA transcripts); Chikungunya virus [Rausalu 2016]
- C478A (significantly less activity than wild type for the 2-(N-methylamino)benzoyl-AGAGIIETk(Dnp)substrate); Chikungunya virus [Saisawang 2015]
- C481G (mutation in C-terminal protease domain, abolishes catalytic activity, and is lethal); Sindbis virus [Strauss 1992]
- C481R (mutation in C-terminal protease domain, abolishes catalytic activity, and is lethal); Sindbis virus [Strauss 1992]
- C481S (mutation in C-terminal protease domain, abolishes catalytic activity, and is lethal); Sindbis virus [Strauss 1992]
- C525R (mutation in C-terminal protease domain, abolishes catalytic activity, and is lethal); Sindbis virus [Strauss 1992]
- C525S (mutant is active and processed normally); Sindbis virus [Strauss 1992]
- G17V mutation causes an increase in infectous viral titer, variants become cytopathic for both BHK-21 and Vero cells; Venezuelan equine encephalitis virus [Kim 2013]
- G577R (temperature-sensitive in vivo and in vitro); Semliki forest virus [Golubtsov 2006]
- G8063V (mutation blocks P2/3 cleavage during P123 processing); Sindbis virus [Mayuri 2008]
- H548A (inactive); Semliki forest virus [Golubtsov 2006]
- H558A (mutation in C-terminal protease domain, abolishes catalytic activity, and is lethal); Sindbis virus [Strauss 1992]
- H558Q (mutation in C-terminal protease domain, abolishes catalytic activity, and is lethal); Sindbis virus [Strauss 1992]
- H558Y (mutation in C-terminal protease domain, abolishes catalytic activity, and is lethal); Sindbis virus [Strauss 1992]
- H619A (mutant is active and processed normally); Sindbis virus [Strauss 1992]
- H701A (mutant is active and processed normally); Sindbis virus [Strauss 1992]
- H709A (mutant is active and processed normally); Sindbis virus [Strauss 1992]
- H709R (mutation in C-terminal protease domain, abolishes catalytic activity, and is lethal); Sindbis virus [Strauss 1992]
- H709Y (mutant is active and processed normally); Sindbis virus [Strauss 1992]
- K173E (mutation has any influence on the activity of Sindbis virus nsp2pro); Sindbis virus [Zhang 2009]
- K480A (mutation leads to a 9fold decrease in kcat and kcat/Km. K480 likely enhances the nucleophilicity of the Cys residue); Venezuelan equine encephalitis virus [Hu 2016]
- K706A (SAM MTase domain mutation, increases Km 4.5fold to 500 microM); Venezuelan equine encephalitis virus [Hu 2016]
- M781T (temperature-sensitive in vivo and in vitro); Semliki forest virus [Golubtsov 2006]
- N475A (mutation leads to a 24fold reduction in kcat/Km, and the conformation of this residue does not change after inhibition. Residue N475 forms the base of the P1 binding site and likely orients the substrate for nucleophilic attack or plays a role in product release); Venezuelan equine encephalitis virus [Hu 2016]
- N475A (mutation of a conserved motif residue, produces a self-inhibited state in which the N-terminal residues flipp into the substrate-binding cleft. Mutation results in a 70fold decrease in kcat/Km); Venezuelan equine encephalitis virus [Compton 2017]
- N545A (mutation within the beta-hairpin, lightly but not significantly increases kcat and Km); Venezuelan equine encephalitis virus [Hu 2016]
- N545D mutation causes an increase in infectous viral titer, variants become cytopathic for both BHK-21 and Vero cells; Venezuelan equine encephalitis virus [Kim 2013]
- N547A (mutation leads to three-fold increase in Km value); Chikungunya virus [Narwal 2018]
- N561D (mutant shows some activity, with normal processing); Sindbis virus [Strauss 1992]
- N561S (mutant shows some activity, with normal processing); Sindbis virus [Strauss 1992]
- N600D (significantly impaired activity. Slower growth rate and smaller bacterial mass as well as a reduced expression level of the corresponding soluble Pro39. Results in preparates with lower degree of purity and shows a tendency to aggregate); Semliki forest virus [Golubtsov 2006]
- N605D (significantly impaired activity. Slower growth rate and smaller bacterial mass as well as a reduced expression level of the corresponding soluble Pro39. Results in preparates with lower degree of purity and shows a tendency to aggregate); Semliki forest virus [Golubtsov 2006]
- N609D (mutant is active, almost no processing); Sindbis virus [Strauss 1992]
- N609S (mutant is active, with reduced processing); Sindbis virus [Strauss 1992]
- N614D (mutant shows enhanced processing, and is lethal); Sindbis virus [Strauss 1992]
- N614S (mutant shows some activity, with normal processing); Sindbis virus [Strauss 1992]
- N693S (mutant shows some activity, and is lethal); Sindbis virus [Strauss 1992]
- P726A (the mutant exhibits similar growth characteristics to the wild type BR-XJ160 in cultured cells, including cytopathic effects, plaque morphology and growth kinetics); Sindbis virus [Zhu 2009]
- P726L (the mutant shows no cytopathic effects or plaques after six passages through BHK-21 cells, although expression of XJ-160 virus-specific protein is detectable, the mutant produces no lethality or morbidity in suckling mice); Sindbis virus [Zhu 2009]

References:
[Strauss 1992] Strauss, E.G.; De Groot, R.J.; Levinson, R.; Strauss, J.H. Identification of the active site residues in the nsP2 proteinase of Sindbis virus (1992), Virology, 191, 932-940.
[Garmashova 2006] Garmashova, N.; Gorchakov, R.; Frolova, E.; Frolov, I. Sindbis virus nonstructural protein nsP2 is cytotoxic and inhibits cellular transcription (2006), J. Virol., 80, 5686-5696.
[Golubtsov 2006] Golubtsov, A.; Kaeaeriaeinen, L.; Caldentey, J. Characterization of the cysteine protease domain of Semliki Forest virus replicase protein nsP2 by in vitro mutagenesis (2006), FEBS Lett., 580, 1502-1508.
[Atasheva 2007] Atasheva, S.; Gorchakov, R.; English, R.; Frolov, I.; Frolova, E. Development of Sindbis viruses encoding nsP2/GFP chimeric proteins and their application for studying nsP2 functioning (2007), J. Virol., 81, 5046-5057.
[Russo 2006] Russo, A.T.; White, M.A.; Watowich, S.J. The crystal structure of the Venezuelan equine encephalitis alphavirus nsP2 protease (2006), Structure, 14, 1449-1458.
[Gorchakov 2008] Gorchakov, R.; Frolova, E.; Sawicki, S.; Atasheva, S.; Sawicki, D.; Frolov, I. A new role for ns polyprotein cleavage in Sindbis virus replication (2008), J. Virol., 82, 6218-6231.
[Mayuri 2008] Mayuri, L.; Geders, T.W.; Smith, J.L.; Kuhn, R.J. Role for conserved residues of sindbis virus nonstructural protein 2 methyltransferase-like domain in regulation of minus-strand synthesis and development of cytopathic infection (2008), J. Virol., 82, 7284-7297.
[Zhang 2009] Zhang, D.; Toezser, J.; Waugh, D.S. Molecular cloning, overproduction, purification and biochemical characterization of the p39 nsp2 protease domains encoded by three alphaviruses (2009), Protein Expr. Purif., 64, 89-97.
[Yang 2009] Yang, A.; Wei, L.; Zhao, W.; Xu, Y.; Rao, Z. Expression, crystallization and preliminary X-ray diffraction analysis of the N-terminal domain of nsp2 from avian infectious bronchitis virus (2009), Acta Crystallogr. Sect. F, 65, 788-790.
[Zhu 2009] Zhu, W.Y.; Fu, S.H.; Wang, J.L.; He, Y.; Tang, Q.; Liang, G.D. Effects of the nsP2-726 Pro mutation on infectivity and pathogenesis of Sindbis virus derived from a full-length infectious cDNA clone (2009), Virus Res., 142, 204-207.
[Russo 2010] Russo, A.T.; Malmstrom, R.D.; White, M.A.; Watowich, S.J. Structural basis for substrate specificity of alphavirus nsP2 proteases (2010), J. Mol. Graph. Model., 29, 46-53.
[Nguyen 2015] Nguyen, P.; Yu, H.; Keller, P. Identification of chikungunya virus nsP2 protease inhibitors using structure-base approaches (2015), J. Mol. Graph. Model., 57, 1-8.
[Singh 2012] Singh, K.; Kirubakaran, P.; Nagarajan, S.; Sakkiah, S.; Muthusamy, K.; Velmurgan, D.; Jeyakanthan, J. Homology modeling, molecular dynamics, e-pharmacophore mapping and docking study of Chikungunya virus nsP2 protease (2012), J. Mol. Model., 18, 39-51.
[Sun 2012] Sun, Z.; Li, Y.; Ransburgh, R.; Snijder, E.J.; Fang, Y. Nonstructural protein 2 of porcine reproductive and respiratory syndrome virus inhibits the antiviral function of interferon-stimulated gene 15 (2012), J. Virol., 86, 3839-3850.
[Akhrymuk 2012] Akhrymuk, I.; Kulemzin, S.V.; Frolova, E.I. Evasion of the innate immune response: the Old World alphavirus nsP2 protein induces rapid degradation of Rpb1, a catalytic subunit of RNA polymerase II (2012), J. Virol., 86, 7180-7191.
[Kim 2013] Kim, D.Y.; Atasheva, S.; Frolova, E.I.; Frolov, I. Venezuelan equine encephalitis virus nsP2 protein regulates packaging of the viral genome into infectious virions (2013), J. Virol., 87, 4202-4213.
[Shin 2012] Shin, G.; Yost, S.A.; Miller, M.T.; Elrod, E.J.; Grakoui, A.; Marcotrigiano, J. Structural and functional insights into alphavirus polyprotein processing and pathogenesis (2012), Proc. Natl. Acad. Sci. USA, 109, 16534-16539.
[Hu 2016] Hu, X.; Compton, J.R.; Leary, D.H.; Olson, M.A.; Lee, M.S.; Cheung, J.; Ye, W.; Ferrer, M.; Southall, N.; Jadhav, A.; Morazzani, E.M.; Glass, P.J.; Marugan, J.; Legler, P.M. Kinetic, mutational, and structural studies of the Venezuelan equine encephalitis virus nonstructural protein 2 cysteine protease (2016), Biochemistry, 55, 3007-3019 .
[Compton 2017] Compton, J.R.; Mickey, M.J.; Hu, X.; Marugan, J.J.; Legler, P.M. Mutation of Asn-475 in the Venezuelan equine encephalitis virus nsP2 cysteine protease leads to a self-inhibited state (2017), Biochemistry, 56, 6221-6230 .
[Saisawang 2017] Saisawang, C.; Kuadkitkan, A.; Smith, D.R.; Ubol, S.; Ketterman, A.J. Glutathionylation of chikungunya nsP2 protein affects protease activity (2017), Biochim. Biophys. Acta, 1861, 106-111 .
[El-labbad 2015] El-labbad, E.M.; Ismail, M.A.; Abou Ei Ella, D.A.; Ahmed, M.; Wang, F.; Barakat, K.H.; Abouzid, K.A. Discovery of novel peptidomimetics as irreversible CHIKV NsP2 protease inhibitors using quantum mechanical-based ligand descriptors (2015), Chem. Biol. Drug Des., 86, 1518-1527 .
[Ramakrishnan 2017] Ramakrishnan, C.; Kutumbarao, N.H.V.; Suhitha, S.; Velmurugan, D. Structure-function relationship of Chikungunya nsP2 protease A comparative study with papain (2017), Chem. Biol. Drug Des., 89, 772-782 .
[Narwal 2018] Narwal, M.; Singh, H.; Pratap, S.; Malik, A.; Kuhn, R.J.; Kumar, P.; Tomar, S. Crystal structure of chikungunya virus nsP2 cysteine protease reveals a putative flexible loop blocking its active site (2018), Int. J. Biol. Macromol., 116, 451-462 .
[Hurst-Hess 2015] Hurst-Hess, K.R.; Kuo, L.; Masters, P.S. Dissection of amino-terminal functional domains of murine coronavirus nonstructural protein 3 (2015), J. Virol., 89, 6033-6047 .
[Ramphan 2018] Ramphan, S.; Khongwichit, S.; Saisawang, C.; Kovanich, D.; Ketterman, A.J.; Ubol, S.; Auewarakul, P.; Roytrakul, S.; Smith, D.R.; Kuadkitkan, A. Ubiquitin-conjugating enzyme E2 L3 is downregulated by the chikungunya virus nsP2 protease (2018), Proteomics Clin. Appl., 12, e1700020 .
[Saisawang 2015] Saisawang, C.; Saitornuang, S.; Sillapee, P.; Ubol, S.; Smith, D.; Ketterman, A. Chikungunya nsP2 protease is not a papain-like cysteine protease and the catalytic dyad cysteine is interchangeable with a proximal serine (2015), Sci. Rep., 5, 17125 .
[Rausalu 2016] Rausalu, K.; Utt, A.; Quirin, T.; Varghese, F.S.; Zusinaite, E.; Das, P.K.; Ahola, T.; Merits, A. Chikungunya virus infectivity, RNA replication and non-structural polyprotein processing depend on the nsP2 proteases active site cysteine residue (2016), Sci. Rep., 6, 37124 .